# UCM1341
Type: synthetic organic

Targets:
Fatty acid amide hydrolase [Faah] (inhibitor, inhibition; pIC50 9.1; rat; PMID 30126274)
MT1 receptor [MTNR1A] (agonist; pKi 9.1; human; PMID 30126274)
MT2 receptor [MTNR1B] (agonist; pKi 8.8; human; PMID 30126274)